# TAS2R40
Organism: Homo sapiens
Identifier: P59535
Protein name: Taste receptor type 2 member 40

Regulation collected from pathway and interaction resources:
1. AR (Androgen receptor) regulates transcription of TAS2R40 [HTRIdb; PMID 20610535]

Intercellular roles and location: receptor, transmembrane